EC 3.6.1.41: bis(5'-nucleosyl)-tetraphosphatase (symmetrical) (BRENDA)
Synonyms: (symmetrical) Ap4A hydrolase, (symmetrical) dinucleoside tetraphosphatase, adenosine tetraphosphate phosphodiesterase, Ap4A hydrolase, APAH, ApaH hydrolase, bis(5'-adenosyl) tetraphosphatase, bis(5'-nucleosyl)-tetraphosphatase (symmetrical), diadenosine 5',5'''-P1,P4-tetraphosphatase, diadenosine 5',5'''-P1,P4-tetraphosphate pyrophosphohydrolase, diadenosine polyphosphate hydrolase, Diadenosine tetraphosphatase, diadenosine tetraphosphate hydrolase, diadenosinetetraphosphatase (symmetrical), dinucleosidetetraphosphatase (symmetrical), MXAN_1509, MXAN_7163, phosphatase, bis(5'-nucleosyl) tetra- (symmetrical), PrpA, symmetrical Ap4A hydrolase, symmetrical diadenosine tetraphosphate hydrolase
BRENDA pathways: ppGpp biosynthesis; purine metabolism
KEGG pathways: Purine metabolism
MetaCyc pathways: ppGpp metabolism

Protein:
- Escherichia coli, Physarum polycephalum, Acidaminococcus fermentans, Pyrodictium occultum, Shigella flexneri, Shigella flexneri 2a [Guranowski 1994, Barnes 1982, Garrison 1982, Guranowski 1983, Guranowski 1987, Taylor 1988, McLennan 1989, Guranowski 2003a, Hu 2005, Guranowski 2009]
- EM20031; Escherichia coli, Escherichia coli EM20031 [Plateau 1985]
- K12; Escherichia coli [Guranowski 1983]
- K12 strain; Escherichia coli [Guranowski 2003b]
- LT2 strain; Salmonella enterica subsp. enterica serovar Typhimurium [Guranowski 2003b]
- serovar typhimurium; Salmonella enterica [Ismail 2003]
- MXAN_7163 (Q1CWE7), MXAN_1509 (Q1DC62); Myxococcus xanthus, Myxococcus xanthus DK 1622 [Sasaki 2014]

Substrates and products:
- PrpA exhibits a phosphatase activity towards p-nitrophenyl phosphate, tyrosine phosphopeptide and tyrosine-phosphorylated protein and a weak hydrolase activity towards ATP; Myxococcus xanthus, Myxococcus xanthus DK 1622 [Sasaki 2014]
- enzyme exhibits high phosphatase activity towards 4-nitrophenyl phospahte, and hydrolase activity towards ApnA and ATP; Myxococcus xanthus, Myxococcus xanthus DK 1622 [Sasaki 2014]
- hydrolase from Escherichia coli shows almost no cleavage of dinucleoside polyphosphate molecules modified in their ADP moieties; Escherichia coli [Guranowski 2009]
- 3'-adenylated bis(5'-adenosyl) tetraphosphate + H2O -> 3'-adenylated ADP + ADP (hydrolysis of 3'-adenylated Ap3A); Escherichia coli [Guranowski 2003a]
- 3'-adenylated bis(5'-guanosyl) tetraphosphate + H2O -> 3'-adenylated GDP + GDP (hydrolysis of 3'-adenylated Gp3G); Escherichia coli [Guranowski 2003a]
- A5'-P(S)PPP-5'A + H2O -> ADP + ADPalphaS; Escherichia coli [Guranowski 1994]
- adenosine 5'-P(1)-tetraphosphate-P(4)-5'''-cytidine + H2O -> ADP + CDP; Escherichia coli [Plateau 1985]
- adenosine 5'-P(1)-triphosphate-P(3)-5''-cytidine + H2O -> ADP + CMP + CDP + AMP; Escherichia coli [Plateau 1985]
- adenosine 5'-P(1)-triphosphate-P(3)-5''-guanosine + H2O -> ADP + GMP; Escherichia coli [Plateau 1985]
- Ap3A + H2O -> ADP + AMP; Escherichia coli, Physarum polycephalum, Escherichia coli EM20031 [Guranowski 1994, Garrison 1982, Guranowski 1983, Plateau 1985]
- Ap4 + H2O -> ?; Escherichia coli [Guranowski 1983, Plateau 1985]
- Ap4G + H2O -> ADP + GDP; Escherichia coli [Plateau 1985]
- ApCF2ppCF2pA + H2O -> ? (at 0.2% the rate of P1,P4-bis(5'-adenosyl) tetraphosphate); Escherichia coli [McLennan 1989]
- diadenosine 5',5''-P1,P5-pentaphosphate + H2O -> ADP + ATP; Escherichia coli, Physarum polycephalum, Escherichia coli EM20031 [Guranowski 1994, Garrison 1982, Guranowski 1983, Plateau 1985]
- diadenosine tetraphosphate + H2O -> 2 adenosine diphosphate; Shigella flexneri, Shigella flexneri 2a [Hu 2005]
- Gp3C + H2O -> CDP + GMP; Escherichia coli [Plateau 1985]
- Gp3G + H2O -> guanosine 3'-diphosphate + guanosine 5'-phosphate; Physarum polycephalum, Escherichia coli [Garrison 1982, Plateau 1985]
- Gp5G + H2O -> GDP + GTP; Physarum polycephalum [Garrison 1982]
- Gp6G + H2O -> GDP + guanosine 5'-tetraphosphate; Physarum polycephalum [Garrison 1982]
- P1,P4-bis(5'-(2'-deoxy)adenosyl)tetraphosphate + H2O -> 2 dADP; Escherichia coli [Plateau 1985]
- P1,P4-bis(5'-adenosyl) tetraphosphate + H2O -> 2 ADP; Salmonella enterica subsp. enterica serovar Typhimurium [Guranowski 2003b]
- P1,P4-bis(5'-adenosyl) tetraphosphate + H2O -> 2 ADP (hydrolysis of Ap4A); Escherichia coli [Guranowski 2003b]
- P1,P4-bis(5'-adenosyl) tetraphosphate + H2O -> ADP; Escherichia coli, Physarum polycephalum, Acidaminococcus fermentans, Pyrodictium occultum, Escherichia coli EM20031 [Guranowski 1994, Barnes 1982, Garrison 1982, Guranowski 1983, Guranowski 1987, Taylor 1988, McLennan 1989, Plateau 1985]
- P1,P4-bis(5'-adenosyl) tetraphosphate + H2O -> ADP (hydrolysis of Ap4A); Salmonella enterica [Ismail 2003]
- P1,P4-Bis(5'-guanosyl) tetraphosphate + H2O -> GTP; Physarum polycephalum, Escherichia coli, Acidaminococcus fermentans, Pyrodictium occultum, Escherichia coli EM20031 [Garrison 1982, Guranowski 1983, Plateau 1985]
- P1,P4-bis(adenosyl)tetraphosphate + H2O -> 2 ADP; Myxococcus xanthus, Myxococcus xanthus DK 1622 [Sasaki 2014]
- P1,P4-bis(adenosyl)tetraphosphate + H2O -> 2 ADP (product: in the presence of Mn2+, PrpA hydrolyzes Ap4A mainly into AMP and ATP, reaction of EC 3.6.1.17, whereas in the presence of Co2+, PrpA hydrolyzes Ap4A into two molecules of ADP); Myxococcus xanthus, Myxococcus xanthus DK 1622 [Sasaki 2014]
- P1,P5-bis(adenosyl)pentaphosphate + H2O -> ADP + ATP; Myxococcus xanthus, Myxococcus xanthus DK 1622 [Sasaki 2014]
- P1,P6-bis(5'-adenosyl)hexaphosphate + H2O -> ADP + ? (hydrolysis of Ap6A); Salmonella enterica [Ismail 2003]
- P1,P6-di(adenosine-5')hexaphosphate + H2O -> ADP + adenosine 5'-tetraphosphate; Physarum polycephalum, Escherichia coli, Escherichia coli EM20031 [Garrison 1982, Guranowski 1983, Plateau 1985]
- p4G + H2O -> GDP + diphosphate; Physarum polycephalum [Garrison 1982]

Metals and ions:
- Ca2+ (no effect); Escherichia coli [Plateau 1985]
- Ca2+ (weak stimulation in absence of other divalent metal ions, high synergistic stimulation in combination with Co2+ at its suboptimal concentration); Escherichia coli [Guranowski 1983]
- Cd2+ (0.002-0.005 mM, 3.5fold stimulation); Escherichia coli [Guranowski 1983]
- Co2+ (0.1-0.5 mM, 100fold increase of activity); Escherichia coli [Guranowski 1983]
- Co2+ (2500fold stimulation); Escherichia coli [Plateau 1985]
- Co2+ (about 50% of the activity with Mn2+. In the presence of Mn2+, PrpA hydrolyzes P1,P5-bis(adenosyl)tetraphosphate mainly into AMP and ATP, whereas in the presence of Co2+ PrpA hydrolyzes P1,P5-bis(adenosyl)tetraphosphate into two molecules of ADP, reaction of EC 3.6.1.17); Myxococcus xanthus [Sasaki 2014]
- Co2+ (required for ApnA hydrolysis); Myxococcus xanthus [Sasaki 2014]
- Co2+ (symmetrical Ap4A hydrolase is Co2+-dependent); Escherichia coli [Guranowski 2009]
- Mg2+ (weak stimulation in absence of other divalent metal ions, high synergistic stimulation in combination with Co2+ at its suboptimal concentrations); Escherichia coli [Guranowski 1983]
- Mn2+ (0.2-0.5 mM, 8fold stimulation); Escherichia coli [Guranowski 1983]
- Mn2+ (900fold stimulation); Escherichia coli [Plateau 1985]
- Mn2+ (best activator. In the presence of Mn2+, PrpA hydrolyzes P1,P5-bis(adenosyl)tetraphosphate mainly into AMP and ATP, whereas in the presence of Co2+ PrpA hydrolyzes P1,P5-bis(adenosyl)tetraphosphate into two molecules of ADP, reaction of EC 3.6.1.17); Myxococcus xanthus [Sasaki 2014]
- Ni2+ (0.004-0.008 mM, 3.5fold stimulation); Escherichia coli [Guranowski 1983]

Inhibitors (-):
- 1,10-phenanthroline; Escherichia coli [Guranowski 1983]
- 1,2,3,4-tetra(adenosine-5'-O-phospho) erythritol; Escherichia coli [Guranowski 2003b]
- 1,2,3,4-tetra(adenosine-5'-O-phosphorothio) erythritol; Salmonella enterica subsp. enterica serovar Typhimurium [Guranowski 2003b]
- 1,2,3,4-tetra(adenosine-5'-O-phosphorothio) erythritol (competitive with respect to Ap4A); Escherichia coli [Guranowski 2003b]
- 1,2,3-tri(adenosine-5'-O-phospho) glycerol; Escherichia coli [Guranowski 2003b]
- 1,3-di(adenosine-5'-O-phospho) glycerol; Escherichia coli [Guranowski 2003b]
- 1,3-di(adenosine-5'-O-phospho)-2-phosphoglycerol; Escherichia coli [Guranowski 2003b]
- 1,3-di(adenosine-5'-O-phosphorothio) glycerol; Escherichia coli [Guranowski 2003b]
- 1,3-di(adenosine-5'-O-phosphorothio)-2-phosphorothioglycerol; Escherichia coli, Salmonella enterica subsp. enterica serovar Typhimurium [Guranowski 2003b]
- 1,4-di(adenosine-5'-O-phosphorothio) butanediol; Escherichia coli [Guranowski 2003b]
- 1,4-di(adenosine-5'-O-phosphorothio) erythritol; Escherichia coli [Guranowski 2003b]
- 1,5-di(adenosine-5'-O-phosphorothio) pentanediol; Escherichia coli [Guranowski 2003b]
- A-5'-pCH2OpOCH2p-5'-A (no activity as inhibitor of Escherichia coli symmetrical Ap4A hydrolase); Escherichia coli [Guranowski 2009]
- A-5'-pCH2OpOpOCH2p-5'-A (no activity as inhibitor of Escherichia coli symmetrical Ap4A hydrolase); Escherichia coli [Guranowski 2009]
- A-5'-pOCH2pCH2Op-5'-A (no activity as inhibitor of Escherichia coli symmetrical Ap4A hydrolase); Escherichia coli [Guranowski 2009]
- A-5'-pOCH2pOpCH2Op-5'-A (no activity as inhibitor of Escherichia coli symmetrical Ap4A hydrolase); Escherichia coli [Guranowski 2009]
- A-5'-pOpCH2OpOp-5'-A (no activity as inhibitor of Escherichia coli symmetrical Ap4A hydrolase); Escherichia coli [Guranowski 2009]
- A-5'-pOpOCH2pCH2OpOp-5'-A (no activity as inhibitor of Escherichia coli symmetrical Ap4A hydrolase); Escherichia coli [Guranowski 2009]
- adenosine 5'-tetraphosphate; Physarum polycephalum [Barnes 1982]
- ADP; Physarum polycephalum [Barnes 1982]
- AMP; Physarum polycephalum [Barnes 1982]
- Ap(CH2)pp(CH2)pA; Escherichia coli [Guranowski 1987]
- App(CH2)ppA; Escherichia coli [Guranowski 1987]
- App(CHBr)ppA; Escherichia coli [Guranowski 1987]
- Appp(CH2)pA; Escherichia coli [Guranowski 1987]
- ATP; Physarum polycephalum [Barnes 1982]
- Ca2+; Physarum polycephalum [Barnes 1982]
- Co2+; Physarum polycephalum [Barnes 1982]
- Cu2+; Physarum polycephalum, Acidaminococcus fermentans, Pyrodictium occultum [Barnes 1982, Guranowski 1983]
- Cu2+ (no effect below 0.03 mM, inhibition above); Escherichia coli [Guranowski 1983]
- di(adenosine-5'-O-phospho)-di(phospho) pentaerythritol; Escherichia coli [Guranowski 2003b]
- di(adenosine-5'-O-phosphorothio)-di(phosphorothio) pentaerythritol; Salmonella enterica subsp. enterica serovar Typhimurium [Guranowski 2003b]
- di(adenosine-5'-O-phosphorothio)-di(phosphorothio) pentaerythritol (competitive with respect to Ap4A); Escherichia coli [Guranowski 2003b]
- EDTA; Physarum polycephalum [Barnes 1982]
- EDTA (5 mM, 13.2% residual activity; 5 mM, 2.8% residual activity); Myxococcus xanthus [Sasaki 2014]
- EGTA; Physarum polycephalum [Barnes 1982]
- Fe2+; Physarum polycephalum [Barnes 1982]
- Fe2+ (no effect below 0.03 mM, inhibition above); Acidaminococcus fermentans, Escherichia coli, Pyrodictium occultum [Guranowski 1983]
- glycerol phosphate (20 mM, 33.4% residual activity; 20 mM, 46.1% residual activity); Myxococcus xanthus [Sasaki 2014]
- guanosine 5'-tetraphosphate; Physarum polycephalum [Barnes 1982]
- iodoacetic acid (10 mM, 58.8% residual activity); Myxococcus xanthus [Sasaki 2014]
- Mg2+; Physarum polycephalum [Barnes 1982]
- Mn2+; Physarum polycephalum [Barnes 1982]
- N-ethylmaleimide (1 mM, 62.6% residual activity; 1 mM, 73.8% residual activity); Myxococcus xanthus [Sasaki 2014]
- sodium orthovanadate (1 mM, 6.7% residual activity); Myxococcus xanthus [Sasaki 2014]
- tetra(adenosine-5'-O-phospho) pentaerythritol; Escherichia coli [Guranowski 2003b]
- tetra(adenosine-5'-O-phosphorothio) pentaerythritol; Escherichia coli, Salmonella enterica subsp. enterica serovar Typhimurium [Guranowski 2003b]
- tri(adenosine-5'-O-phospho)-phospho pentaerythritol; Escherichia coli [Guranowski 2003b]
- tri(adenosine-5'-O-phosphorothio) glycerol; Escherichia coli [Guranowski 2003b]
- tri(adenosine-5'-O-phosphorothio)-phosphorothio pentaerythritol; Escherichia coli, Salmonella enterica subsp. enterica serovar Typhimurium [Guranowski 2003b]
- trisodium phosphate (20 mM, 24.8% residual activity; 20 mM, 6.2% residual activity); Myxococcus xanthus [Sasaki 2014]
- Zn2+ (exposure prior to the assay); Escherichia coli [Plateau 1985]
- Zn2+ (no effect below 0.03 mM, inhibition above); Escherichia coli [Guranowski 1983]

Ki:
- 0.00002 mM for di(adenosine-5'-O-phosphorothio)-di(phosphorothio) pentaerythritol (pH 7.6, 30°C); Salmonella enterica subsp. enterica serovar Typhimurium [Guranowski 2003b]
- 0.00004 mM for di(adenosine-5'-O-phosphorothio)-di(phosphorothio) pentaerythritol (pH 7.6, 30°C); Escherichia coli [Guranowski 2003b]
- 0.00008 mM for tri(adenosine-5'-O-phosphorothio)-phosphorothio pentaerythritol (pH 7.6, 30°C); Escherichia coli [Guranowski 2003b]
- 0.001 mM for di(adenosine-5'-O-phospho)-di(phospho) pentaerythritol (pH 7.6, 30°C); Escherichia coli [Guranowski 2003b]
- 0.0013 mM for 1,2,3,4-tetra(adenosine-5'-O-phosphorothio) erythritol (pH 7.6, 30°C); Escherichia coli [Guranowski 2003b]
- 0.0014 mM for 1,3-di(adenosine-5'-O-phosphorothio)-2-phosphorothioglycerol (pH 7.6, 30°C); Escherichia coli [Guranowski 2003b]
- 0.0014 mM for tetra(adenosine-5'-O-phosphorothio) pentaerythritol (pH 7.6, 30°C); Escherichia coli [Guranowski 2003b]
- 0.0017 mM for tri(adenosine-5'-O-phosphorothio)-phosphorothio pentaerythritol (pH 7.6, 30°C); Salmonella enterica subsp. enterica serovar Typhimurium [Guranowski 2003b]
- 0.0018 mM for tetra(adenosine-5'-O-phosphorothio) pentaerythritol (pH 7.6, 30°C); Salmonella enterica subsp. enterica serovar Typhimurium [Guranowski 2003b]
- 0.0029 mM for 1,2,3,4-tetra(adenosine-5'-O-phosphorothio) erythritol (pH 7.6, 30°C); Salmonella enterica subsp. enterica serovar Typhimurium [Guranowski 2003b]
- 0.003 mM for tri(adenosine-5'-O-phospho)-phospho pentaerythritol (pH 7.6, 30°C); Escherichia coli [Guranowski 2003b]
- 0.0039 mM for 1,3-di(adenosine-5'-O-phosphorothio)-2-phosphorothioglycerol (pH 7.6, 30°C); Salmonella enterica subsp. enterica serovar Typhimurium [Guranowski 2003b]
- 0.005 mM for 1,3-di(adenosine-5'-O-phospho)-2-phosphoglycerol (pH 7.6, 30°C); Escherichia coli [Guranowski 2003b]
- 0.006 mM for 1,2,3,4-tetra(adenosine-5'-O-phospho) erythritol (pH 7.6, 30°C); Escherichia coli [Guranowski 2003b]
- 0.007 mM for tri(adenosine-5'-O-phosphorothio) glycerol (pH 7.6, 30°C); Escherichia coli [Guranowski 2003b]
- 0.028 mM for tetra(adenosine-5'-O-phospho) pentaerythritol (pH 7.6, 30°C); Escherichia coli [Guranowski 2003b]
- 0.078 mM for 1,4-di(adenosine-5'-O-phosphorothio) erythritol (pH 7.6, 30°C); Escherichia coli [Guranowski 2003b]
- 0.089 mM for 1,4-di(adenosine-5'-O-phosphorothio) butanediol (pH 7.6, 30°C); Escherichia coli [Guranowski 2003b]
- 0.109 mM for 1,5-di(adenosine-5'-O-phosphorothio) pentanediol (pH 7.6, 30°C); Escherichia coli [Guranowski 2003b]
- 0.157 mM for 1,3-di(adenosine-5'-O-phosphorothio) glycerol (pH 7.6, 30°C); Escherichia coli [Guranowski 2003b]
- 0.215 mM for 1,3-di(adenosine-5'-O-phospho) glycerol (pH 7.6, 30°C); Escherichia coli [Guranowski 2003b]
- 4.08 mM for 1,2,3-tri(adenosine-5'-O-phospho) glycerol (pH 7.6, 30°C); Escherichia coli [Guranowski 2003b]

KM:
- 0.0026 mM for P1,P4-bis(5'-adenosyl)tetraphosphate (and 0.037, biphasic kinetics); Physarum polycephalum [Barnes 1982]
- 0.005 mM for P1,P4-bis(5'-adenosyl) tetraphosphate (pH 7.6, 30°C); Salmonella enterica subsp. enterica serovar Typhimurium [Guranowski 2003b]
- 0.012 mM for P1,P4-bis(5'-adenosyl) tetraphosphate (with Mn2+); Escherichia coli [Plateau 1985]
- 0.014 mM for P1,P6-bis(5'-adenosyl)hexaphosphate (reaction medium contains 0.1 mM CoCl2); Salmonella enterica [Ismail 2003]
- 0.022 mM for P1,P4-bis(5'-adenosyl) tetraphosphate (with Co2+); Escherichia coli [Plateau 1985]
- 0.025 mM for P1,P4-bis(5'-adenosyl) tetraphosphate; Escherichia coli [Guranowski 1983]
- 0.025 mM for P1,P4-bis(5'-adenosyl) tetraphosphate (pH 7.6, 30°C); Escherichia coli [Guranowski 2003b]
- 0.037 mM for P1,P4-bis(5'-adenosyl) tetraphosphate (and 0.0026, biphasic kinetics); Physarum polycephalum [Barnes 1982]
- 0.037 mM for P1,P4-bis(5'-adenosyl) tetraphosphate (reaction medium contains 0.1 mM CoCl2); Salmonella enterica [Ismail 2003]
- 0.14 mM for P1,P4-bis(adenosyl)tetraphosphate (pH 8.0, 50°C, presence of 1 mM Mn2+); Myxococcus xanthus [Sasaki 2014]
- 0.19 mM for P1,P5-bis(adenosyl)pentaphosphate (pH 8.0, 50°C, presence of 1 mM Mn2+); Myxococcus xanthus [Sasaki 2014]
- 0.49 mM for P1,P5-bis(adenosyl)pentaphosphate (pH 8.0, 50°C, presence of 1 mM Co2+); Myxococcus xanthus [Sasaki 2014]
- 0.86 mM for P1,P4-bis(adenosyl)tetraphosphate (pH 8.0, 50°C, presence of 1 mM Co2+); Myxococcus xanthus [Sasaki 2014]

kcat:
- 0.035 s-1 for P1,P5-bis(adenosyl)pentaphosphate (pH 8.0, 50°C, presence of 1 mM Mn2+); Myxococcus xanthus [Sasaki 2014]
- 0.055 s-1 for P1,P4-bis(adenosyl)tetraphosphate (pH 8.0, 50°C, presence of 1 mM Mn2+); Myxococcus xanthus [Sasaki 2014]
- 24 s-1 for P1,P5-bis(adenosyl)pentaphosphate (pH 8.0, 50°C, presence of 1 mM Co2+); Myxococcus xanthus [Sasaki 2014]
- 250 s-1 for P1,P4-bis(5'-adenosyl) tetraphosphate; Escherichia coli [Plateau 1985]
- 7.12 s-1 for P1,P4-bis(adenosyl)tetraphosphate (pH 8.0, 50°C, presence of 1 mM Co2+); Myxococcus xanthus [Sasaki 2014]

kcat/KM:
- 0.18 mM-1 s-1 for P1,P5-bis(adenosyl)pentaphosphate (pH 8.0, 50°C, presence of 1 mM Mn2+); Myxococcus xanthus [Sasaki 2014]
- 0.4 mM-1 s-1 for P1,P4-bis(adenosyl)tetraphosphate (pH 8.0, 50°C, presence of 1 mM Mn2+); Myxococcus xanthus [Sasaki 2014]
- 48.57 mM-1 s-1 for P1,P5-bis(adenosyl)pentaphosphate (pH 8.0, 50°C, presence of 1 mM Co2+); Myxococcus xanthus [Sasaki 2014]
- 8.28 mM-1 s-1 for P1,P4-bis(adenosyl)tetraphosphate (pH 8.0, 50°C, presence of 1 mM Co2+); Myxococcus xanthus [Sasaki 2014]

Specific activity:
- 0.062 µmol/min/mg; Escherichia coli [Guranowski 1983]

Variants:
- generation of null mutants by replacement of the gene encoding the enzyme with antibiotic resistance cassettes, the resulting STYA201 strain shows reduced ability to invade cultured mammalian cells; Salmonella enterica [Ismail 2003]

Subunits:
- dimer DynaPro dynamic light scattering; Shigella flexneri [Hu 2005]
- monomer (1 * 34000, SDS-PAGE); Escherichia coli [Plateau 1985]

Molecular weight:
- 26000 Da (Physarum polycephalum); Physarum polycephalum [Barnes 1982]
- 27000 Da (gel filtration); Escherichia coli [Guranowski 1983]
- 32000 SDS-PAGE; Shigella flexneri [Hu 2005]
- 33000 Da (gel filtration); Escherichia coli [Plateau 1985]
- 34000 Da (1 * 34000, SDS-PAGE); Escherichia coli [Plateau 1985]

pH optimum:
- 8.3; Escherichia coli [Guranowski 1983]

Crystal structure:
- hanging drop vapour diffusion method using PEG 550 MME as precipitant; Shigella flexneri [Hu 2005]

Cloning:
- expressed in Escherichia coli strain BL21(D3); Shigella flexneri [Hu 2005]
- expression in Escherichia coli of a His-tagged recombinant protein; Salmonella enterica [Ismail 2003]
- expression of a His-tagged protein in Escherichia coli; Salmonella enterica subsp. enterica serovar Typhimurium [Guranowski 2003b]

Purification:
- Ni-chelating Sepharose column chromatography, Resource-Q anion exchange chromatography and HiLoad 16/60 Superdex G75 column chromatography; Shigella flexneri [Hu 2005]
- symmetrical Ap4A hydrolase is partially purified; Escherichia coli [Guranowski 2009]
- using Ni-affinity column chromatography to isolate a His-tagged recombinant enzyme; Salmonella enterica subsp. enterica serovar Typhimurium [Guranowski 2003b]

Names used:
- (symmetrical) Ap4A hydrolase; Salmonella enterica subsp. enterica serovar Typhimurium, Escherichia coli [Guranowski 2003b]
- (symmetrical) dinucleoside tetraphosphatase; Escherichia coli [Guranowski 2003a]
- APAH; Myxococcus xanthus [Sasaki 2014]
- ApaH hydrolase; Salmonella enterica [Ismail 2003]
- bis(5'-nucleosyl)-tetraphosphatase (symmetrical); Escherichia coli [Guranowski 2009]
- diadenosine tetraphosphate hydrolase; Shigella flexneri [Hu 2005]
- MXAN_1509; Myxococcus xanthus [Sasaki 2014]
- MXAN_7163; Myxococcus xanthus [Sasaki 2014]
- PrpA; Myxococcus xanthus [Sasaki 2014]
- symmetrical Ap4A hydrolase; Escherichia coli [Guranowski 2009]

References:
[Guranowski 1994] Guranowski, A.; Brown, P.; Ashton, P.A.; Blackburn, G.M. Regiospecificity of the hydrolysis of diadenosine polyphosphates catalyzed by three specific pyrophosphohydrolases (1994), Biochemistry, 33, 235-240.
[Barnes 1982] Barnes, L.D.; Culver, C.A. Isolation and characterization of diadenosine 5,5-P1,P4-tetraphosphate pyrophosphohydrolase from Physarum polycephalum (1982), Biochemistry, 21, 6123-6128.
[Garrison 1982] Garrison, P.N.; Robertson, G.M.; Culver, C.A.; Barnes, L.D. Diadenosine 5,5-P1,P4-tetraphosphate pyrophosphohydrolase from Physarum polycephalum. Substrate specificity (1982), Biochemistry, 21, 6129-6133.
[Guranowski 1983] Guranowski, A.; Jakubowski, H.; Holler, E. Catabolism of diadenosine 5,5-P1,P4-tetraphosphate in procaryotes. Purification and properties of diadenosine 5,5-P1,P4-tetraphosphate (symmetrical) pyrophosphohydrolase from Escherichia coli K12 (1983), J. Biol. Chem., 258, 14784-14789.
[Guranowski 1987] Guranowski, A.; Biryukov, A.; Tarussova, N.B.; Khomutov, R.M.; Jakubowski, H. Phosphonate analogues of diadenosine 5,5-P1,P4-tetraphosphate as substrates or inhibitors of procaryotic and eucaryotic enzymes degrading dinucleoside tetraphosphates (1987), Biochemistry, 26, 3425-3429.
[Taylor 1988] Taylor, G.E.; Blackburn, G.M.; Prescott, M.; McLennan, A.G. Phosphonate analogs of bis(5'-adenosyl)tetraphosphate (1988), Biochem. Soc. Trans., 16, 713-714.
[McLennan 1989] McLennan, A.G.; Taylor, G.E.; Prescott, M.; Blackburn, G.M. Recognition of beta beta-substituted and alpha beta,alphabeta-disubstituted phosphonate analogues of bis(5-adenosyl) tetraphosphate by the bis(5-nucleosidyl)-tetraphosphate pyrophosphohydrolases from Artemia embryos and Escherichia coli (1989), Biochemistry, 28, 3868-3875.
[Plateau 1985] Plateau, P.; Fromant, M.; Brevet, A.; Gesquiere, A.; Blanquet, S. Catabolism of bis(5-nucleosidyl) oligophosphates in Escherichia coli: metal requirements and substrate specificity of homogeneous diadenosine-5,5-P1,P4-tetraphosphate pyrophosphohydrolase (1985), Biochemistry, 24, 914-922.
[Guranowski 2003a] Guranowski, A.; Sillero, A.; Sillero, M.A.G. Selective splitting of 3'-adenylated dinucleoside polyphosphates by specific enzymes degrading dinucleoside polyphosphates (2003), Acta Biochim. Pol., 50, 123-130.
[Guranowski 2003b] Guranowski, A.; Starzynska, E.; McLennan, A.G.; Baraniak, J.; Stec, W.J. Adenosine-5'-O-phosphorylated and adenosine-5'-O-phosphorothioylated polyols as strong inhibitors of (symmetrical) and (asymmetrical) dinucleoside tetraphosphatases (2003), Biochem. J., 373, 635-640.
[Ismail 2003] Ismail, T.M.; Hart, C.A.; McLennan, A.G. Regulation of dinucleoside polyphosphate pools by the YgdP and ApaH hydrolases Is essential for the ability of Salmonella enterica serovar Typhimurium to invade cultured mammalian cells (2003), J. Biol. Chem., 278, 32602-32607.
[Hu 2005] Hu, W.; Wang, Q.; Bi, R. Preparation, crystallization and preliminary X-ray crystallographic studies of diadenosine tetraphosphate hydrolase from Shigella flexneri 2a (2005), Acta Crystallogr. Sect. F, 61, 1078-1080.
[Guranowski 2009] Guranowski, A.; Starzynska, E.; Pietrowska-Borek, M.; Rejman, D.; Blackburn, G.M. Novel diadenosine polyphosphate analogs with oxymethylene bridges replacing oxygen in the polyphosphate chain: potential substrates and/or inhibitors of Ap4A hydrolases (2009), FEBS J., 276, 1546-1553.
[Sasaki 2014] Sasaki, M.; Takegawa, K.; Kimura, Y. Enzymatic characteristics of an ApaH-like phosphatase, PrpA, and a diadenosine tetraphosphate hydrolase, ApaH, from Myxococcus xanthus (2014), FEBS Lett., 588, 3395-3402.